SP7 (Sp7 transcription factor)
Homo sapiens, PhosphoSitePlus regulatory sites

Protein type: C2H2-type zinc finger protein; DNA-binding; Transcription factor
UniProt: Q8TDD2

Modified sites with a known effect (6):
- K58 ubiquitylation: GSDLSASkTMGDAYP | function: protein degradation | process: cell differentiation, inhibited; transcription, inhibited | PMID 23457570
- S76 phosphorylation: TSTNGLLsPAGSPPA | function: molecular association, regulation | process: transcription, induced | protein binding: AML3 (induced) | note: transcriptional activity on the Cx43 promoter | PMID 25122769; 27498006
- S80 phosphorylation: GLLSPAGsPPAPTSG | function: molecular association, regulation | process: transcription, induced | protein binding: AML3 (induced) | note: transcriptional activity on the Cx43 promoter | PMID 25122769; 27498006
- K230 ubiquitylation: VLPQDVYkPKAVGNS | function: protein degradation | process: cell differentiation, inhibited; transcription, inhibited | PMID 23457570
- K307 acetylation: GCGKVYGkASHLKAH | domain zf-C2H2 | function: protein stabilization; molecular association, regulation | process: cell differentiation, induced; transcription, induced | other binding: DNA (induced) | PMID 27250035
- K312 acetylation: YGKASHLkAHLRWHT | domain zf-C2H2 | function: protein stabilization; molecular association, regulation | process: cell differentiation, induced; transcription, induced | other binding: DNA (induced) | PMID 27250035
